Reaction: dGTP triphosphohydrolase
KEGG reaction R01856

Equation
dGTP + H2O <=> Deoxyguanosine + Triphosphate

Compounds
* H2O (C00001, H2O)
* dGTP (C00286, C10H16N5O13P3)
* Deoxyguanosine (C00330, C10H13N5O4)
* Triphosphate (C00536, H5P3O10)

Substrate-product pairs
* dGTP / Deoxyguanosine (RC00017)

Pathways
* Purine metabolism (map00230)
* Metabolic pathways (map01100)
* Nucleotide metabolism (map01232)

Enzymes
* dGTPase (EC 3.1.5.1)

Orthologs
* dGTPase (dgt, K01129): E. coli dgt

Cross-references
* RHEA: 15196
